MAP1LC3A (microtubule-associated protein 1 light chain 3 alpha)
Signalling relations curated in SPIKE. Organism: Homo sapiens.

Interacts with: RASSF5 [PMID 20562859]; CUL3 [PMID 20562859]; PRKC [PMID 20562859]; RAD1 (Y2H) [PMID 16169070]; SAFB2 [PMID 20562859]; MAP1A [PMID 20562859]; HADHB [PMID 20562859]; CLINT1 [PMID 20562859]; PIK3C2A [PMID 20562859]; FYCO1 [PMID 20562859]; PRKCI [PMID 20562859]; KIF15 (IP) [PMID 16169070]; PDCD6IP [PMID 20562859]; NBR1 [PMID 19250911, 19427866]; UPF2 (Y2H) [PMID 15231747]; MAP1B (CHIP) [PMID 20562859]; MAP1LC3B [PMID 20562859]; RAB3GAP1 [PMID 20562859]; LUC7L2 (Y2H) [PMID 16169070]; NEDD4 [PMID 20562859]; HADHA [PMID 20562859]; PIAS4 (IP) [PMID 16713569]; KEAP1 [PMID 20562859]; HACD3 [PMID 20562859]; TMEM160 [PMID 20562859]
Interacts with: PRPF40A (IP) [PMID 16713569]; RAB3GAP2 [PMID 20562859]; CLTA [PMID 20562859]; SQSTM1 (Y2H) [PMID 16169070, 19427866, 20562859]; CLTC [PMID 20562859]; STK4 [PMID 20562859]; STK3 [PMID 20562859]; NIPSNAP1 [PMID 20562859]; NSMAF [PMID 20562859]; USP11 [PMID 20562859]; ATG7 [PMID 16303767, 20562859]; ATG3 [PMID 16303767, 20562859]; ATG4B (Y2H) [PMID 16169070, 20562859]; GABARAP [PMID 20562859]